[6+4]-cycloaddition adduct is the biosynthetic intermediate in streptoseomycin biosynthesis
A [6+4]-cycloaddition adduct is the biosynthetic intermediate in streptoseomycin biosynthesis. Kai Biao Wang, et al. Nat Commun. 2021;12:2092. PMC8027225, F1

a Structures of streptoseomycin (1) and nargenicin (2); b Genetic organization of the stm and ngn gene clusters; c biosynthetic pathway involved in polyketide part of STM biosynthesis. Path a (yellow background) is the original pathway using [4 + 2]-adduct as the intermediate. Path b (blue background) is the revised pathway starting from [6 + 4]-adduct. Steps in the dashed region are nonenzymatic processes.
